Curated chemical-gene interactions, Comparative Toxicogenomics Database
Organism: Danio rerio

Effects on cell and tissue processes:
- [azo rubin S affects amine metabolic process] which results in increased abundance of the compound, in Embryo, Nonmammalian (PMID 35146542)

Compound: Sphingosine (MeSH D013110)
